Data on one enzyme class from the literature (BRENDA) (part 5 of 9)
Reaction: 6-phospho-D-gluconate + NADP+ = D-ribulose 5-phosphate + CO2 + NADPH + H+
Natural substrates and products in Thermotoga maritima: 6-phospho-D-gluconate + NADP+ -> D-ribulose 5-phosphate + CO2 + NADPH + H+ [Chen 2016a, Chen 2016b]
Substrates and products in Thermotoga maritima: 6-phospho-D-gluconate + NAD+ -> D-ribulose 5-phosphate + CO2 + NADH (the enzyme prefers NADP+ to NAD+ as an electron acceptor) [Wang 2009a]; 6-phospho-D-gluconate + NADP+ -> D-ribulose 5-phosphate + CO2 + NADPH + H+ (the enzyme prefers NADP+ to NAD+ as an electron acceptor) [Wang 2009a]; 6-phospho-D-gluconate + NAD+ -> D-ribulose 5-phosphate + CO2 + NADH + H+ (low activity with NAD+) [Chen 2016a]; 6-phospho-D-gluconate + NAD+ -> D-ribulose 5-phosphate + CO2 + NADH + H+ [Chen 2016b]; 6-phospho-D-gluconate + NAD+ -> D-ribulose 5-phosphate + CO2 + NADH + H+ (the enzyme prefers NADP+ to NAD+ as an electron acceptor. Km-value for NAD+ is 38fold higher than the Km-value for NADP+) [Wang 2009b]; 6-phospho-D-gluconate + NADP+ -> D-ribulose 5-phosphate + CO2 + NADPH + H+ (the enzyme preferrs NADP+ to NAD+ as an electron acceptor) [Wang 2009b]
Cofactors in Thermotoga maritima: NAD+ (the enzyme prefers NADP+ to NAD+ as an electron acceptor) [Wang 2009a]; NADP+ (the enzyme prefers NADP+ to NAD+ as an electron acceptor) [Wang 2009a]; NAD+ (low activity with NAD+) [Chen 2016a]; NADP+ (natural cofactor) [Chen 2016a]; NAD+ (active with enzyme mutants, not with the wild-type enzyme) [Chen 2016b]; NADP+ (specific for, natural coenzyme is NADP+) [Chen 2016b]; NADP+ (the enzyme preferrs NADP+ to NAD+ as an electron acceptor) [Wang 2009b]
KM in Thermotoga maritima: 0.01 mM for NADP+ (in 50 mM HEPES buffer (pH 7.5) containing 5 mM Mg2+, 0.5 mM Mn2+, and 0.5 mg bovine serum albumin, at 80°C) [Wang 2009a]; 0.011 mM for 6-phospho-D-gluconate (in 50 mM HEPES buffer (pH 7.5) containing 5 mM Mg2+, 0.5 mM Mn2+, and 0.5 mg bovine serum albumin, at 80°C) [Wang 2009a]; 0.38 mM for NAD+ (in 50 mM HEPES buffer (pH 7.5) containing 5 mM Mg2+, 0.5 mM Mn2+, and 0.5 mg bovine serum albumin, at 80°C) [Wang 2009a]; 0.005 mM for NADP+ (wild type enzyme, at pH 7.5 and 70°C) [Chen 2016a]; 2.3 mM for NADP+ (mutant enzyme N32D, at pH 7.5 and 70°C) [Chen 2016a]; 2.5 mM for NAD+ (mutant enzyme N32E/R33I/T34I, at pH 7.5 and 70°C) [Chen 2016a]; 3.9 mM for NAD+ (mutant enzyme N32D/R33I/T34I, at pH 7.5 and 70°C) [Chen 2016a]; 4 mM for NAD+ (mutant enzyme N32D, at pH 7.5 and 70°C) [Chen 2016a]; 4.3 mM for NAD+ (wild type enzyme at pH 7.5 and 70°C) [Chen 2016a]; 7.5 mM for NAD+ (mutant enzyme N32D/R33L/T34S, at pH 7.5 and 70°C) [Chen 2016a]; 70 mM for NADP+ (mutant enzyme N32D/R33I/T34I, at pH 7.5 and 70°C) [Chen 2016a]; 79 mM for NADP+ (mutant enzyme N32E/R33I/T34I, at pH 7.5 and 70°C) [Chen 2016a]; 100 mM for NADP+ (Km above 100 mM, mutant enzyme N32D/R33L/T34S, at pH 7.5 and 70°C) [Chen 2016a]; 0.01 mM for NADP+ (80°C, pH 7.5) [Wang 2009b]; 0.011 mM for 6-phospho-D-gluconate (80°C, pH 7.5) [Wang 2009b]; 0.38 mM for NAD+ (80°C, pH 7.5) [Wang 2009b]
kcat in Thermotoga maritima: 15.9 s-1 for NADP+ (mutant enzyme N32D/R33I/T34I, at pH 7.5 and 70°C) [Chen 2016a]; 15.9 s-1 for NADP+ (mutant enzyme N32E/R33I/T34I, at pH 7.5 and 70°C) [Chen 2016a]; 16.7 s-1 for NADP+ (mutant enzyme N32D, at pH 7.5 and 70°C) [Chen 2016a]; 17.6 s-1 for NADP+ (wild type enzyme, at pH 7.5 and 70°C) [Chen 2016a]; 23.3 s-1 for NAD+ (wild type enzyme at pH 7.5 and 70°C) [Chen 2016a]; 25.4 s-1 for NAD+ (mutant enzyme N32D/R33L/T34S, at pH 7.5 and 70°C) [Chen 2016a]; 29.3 s-1 for NAD+ (mutant enzyme N32D, at pH 7.5 and 70°C) [Chen 2016a]; 32.2 s-1 for NAD+ (mutant enzyme N32D/R33I/T34I, at pH 7.5 and 70°C) [Chen 2016a]; 47.9 s-1 for NAD+ (mutant enzyme N32E/R33I/T34I, at pH 7.5 and 70°C) [Chen 2016a]; 325 s-1 for NADP+ (80°C, pH 7.5) [Wang 2009b]; 325 s-1 for 6-phospho-D-gluconate (80°C, pH 7.5) [Wang 2009b]
kcat/KM in Thermotoga maritima: 0.2 mM-1 s-1 for NADP+ (mutant enzyme N32D/R33I/T34I, at pH 7.5 and 70°C) [Chen 2016a]; 0.2 mM-1 s-1 for NADP+ (mutant enzyme N32E/R33I/T34I, at pH 7.5 and 70°C) [Chen 2016a]; 3.4 mM-1 s-1 for NAD+ (mutant enzyme N32D/R33L/T34S, at pH 7.5 and 70°C) [Chen 2016a]; 5.4 mM-1 s-1 for NAD+ (wild type enzyme at pH 7.5 and 70°C) [Chen 2016a]; 7.3 mM-1 s-1 for NAD+ (mutant enzyme N32D, at pH 7.5 and 70°C) [Chen 2016a]; 7.3 mM-1 s-1 for NADP+ (mutant enzyme N32D, at pH 7.5 and 70°C) [Chen 2016a]; 8.3 mM-1 s-1 for NAD+ (mutant enzyme N32D/R33I/T34I, at pH 7.5 and 70°C) [Chen 2016a]; 19.2 mM-1 s-1 for NAD+ (mutant enzyme N32E/R33I/T34I, at pH 7.5 and 70°C) [Chen 2016a]; 3520 mM-1 s-1 for NADP+ (wild type enzyme, at pH 7.5 and 70°C) [Chen 2016a]
Expression in Thermotoga maritima: up-regulated (through numerous approaches including expression vectors, hosts, cultivation conditions, inducers, and codon-optimization of the 6pgdh gene, the soluble 6PGDH expression levels are enhanced to about 250 mg per liter of culture by more than 500fold) [Wang 2009b]
Variants in Thermotoga maritima: N32D (the mutant exhibits an 460times higher Km value on NADP+ and a slightly decreased Km value of 4.0 mM on NAD+ compared with the wild type enzyme) [Chen 2016a]; N32D/R33I/T34I (the mutant exhibits a far higher Km value of on NADP+ and a slightly decreased Km value on NAD+ compared with the wild type enzyme) [Chen 2016a]; N32D/R33L/T34S (the mutant has an increased Km value on NADP+ and NAD+ compared to the wild type enzyme) [Chen 2016a]; N32E/R33I/T34I (the mutant exhibits an about 6400fold reversal of the coenzyme selectivity from NADP+ to NAD+ compared to the wild type enzyme) [Chen 2016a]; construction and evaluation of enzyme mutants with increased activity for NAD* compared to the wild-type enzyme [Chen 2016b]; N32D (site-directed mutagenesis, mutant N32D has a 460times higher Km value for NADP+ and a slightly decreased Km value for NAD+, but no significant difference of kcat for NADP+, compared to the wild-type enzyme) [Chen 2016b]; N32D/R33I/T34I (site-directed mutagenesis, the triple mutant exhibits a far higher Km value for NADP+ and a slightly decreased Km value for NAD+, but no significant difference of kcat for NADP+, compared to the wild-type enzyme) [Chen 2016b]; N32D/R33L/T34S (site-directed mutagenesis, the triple mutant has a increased Km value for NADP+ and NAD+, but no significant difference of kcat for NADP+, compared to the wild-type enzyme) [Chen 2016b]; N32E/R33I/T34I (site-directed mutagenesis, the mutant shows almost 2fold declined Km and a 2fold increased kcat for NAD+ compared to wild-type, the catalytic efficiency kcat/Km towards NADP+ decreases, while the catalytic efficiency towards NAD+ increases) [Chen 2016b]
Molecular weight in Thermotoga maritima: 53000 Da (SDS-PAGE) [Wang 2009a]
pH optimum in Thermotoga maritima: 7 [Wang 2009a, Wang 2009b]
pH range in Thermotoga maritima: 6-9 (about 70% of 6PGDH activities remain at pH 6.0 and 9.0) [Wang 2009a]; 6-9 (about 70% of the activity remains at pH 6.0 and 9.0) [Wang 2009b]
Temperature optimum in Thermotoga maritima: 90 °C [Wang 2009a, Wang 2009b]
Temperature range in Thermotoga maritima: 20-95 °C (the enzyme has an approximately 90% of its maximum activity at 80°C, and retains about 2 and about 20% of its maximum activity at 30 and 60°C, respectively) [Wang 2009a]; 70-95 °C (70°C: about 55% of maximal activity, 95°C: about 65% of maximal activity) [Wang 2009b]
Thermal stability in Thermotoga maritima: 80-90 °C (the enzyme is highly thermostable in a 50 mM HEPES buffer (pH 6.8) containing 500 mM NaCl, 1 mM EDTA, and 5 mM beta-mercaptoethanol, it retains more than 90% activity for 48 h at 60 and 80°C and retains about 50% enzymatic activity after 48 h at 90°C, the enzyme has half-life times of 48 and 140 h at 90 and 80°C, respectively) [Wang 2009a]; 80 °C (half-life: 140 h) [Wang 2009b]; 90 °C (half-life: 48 h) [Wang 2009b]
Cloning in Thermotoga maritima: expressed in Escherichia coli BL21(DE3) cells [Wang 2009a, Chen 2016a]; gene 6pgdh, recombinant overexpression of His-tagged wild-type and mutant enzymes in Escherichia coli strain BL21(DE3) [Chen 2016b]; overexpression in Escherichia coli [Wang 2009b]
Purification in Thermotoga maritima: HisPur Ni-NTA resin column chromatography [Chen 2016a]; recombinant His-tagged wild-type and mutant enzymes from Escherichia coli strain BL21(DE3) by nickel affinity chromatography to homogeneity [Chen 2016b]
Application in Thermotoga maritima: the enzyme can be used for power production in biobatteries. Mutant N32E/R33I/T34I versus the wild-type 6PGDH are evaluated electrochemically in an anodic reaction system containing two enzymes: 6PGDH and diaphorase, a coenzyme (NADP+ or NAD+), an electron mediator AQDS, and a 6-phosphogluconate substrate. Cyclic voltammetry results clearly show that both enzymes produce significant oxidation current peaks at -0.3 V versus Ag/AgCl. The mutant N32E/R33I/T34I exhibits a current density 25% higher than that generated by the wild-type [Chen 2016b]; synthesis (NADPH regeneration. When coupled with glucose-6-phosphate dehydrogenase the enzyme generates two moles of NADPH per mole of glucose-6-phosphate) [Wang 2009b]
Substrates and products in Trypanosoma cruzi: 3-keto-6-phospho-D-gluconate -> D-ribulose 5-phosphate + CO2 (via 1,2-enediol intermediate) [Dardonville 2004]; 6-phospho-D-gluconate + NADP+ -> D-ribulose 5-phosphate + CO2 + NADPH + H+ (overall reaction) [Dardonville 2004]; 6-phospho-D-gluconate + NADP+ -> 3-keto-6-phospho-D-gluconate + NADPH + H+ [Dardonville 2004]; 6-phosphono-D-gluconate + NADP+ -> D-ribulose 5-phosphate + CO2 + NADPH [Esteve 2004]
Cofactors in Trypanosoma cruzi: NADP+ [Dardonville 2004, Esteve 2004]
Inhibitors (-) in Trypanosoma cruzi: (2R)-(2-hydroxy-3-phosphonooxypropane-1-sulfinyl)acetic acid (compound shows in vitro antiparasitic activity) [Dardonville 2004]; (2R)-[3-(bis(benzyloxy)phosphoryloxy)-2-(tetrahydropyran-2-yloxy)propane-1-sulfinyl]acetic acid (compound shows in vitro antiparasitic activity) [Dardonville 2004]; (2R,3R)-2,3,4,N-tetrahydroxybutyramide (compound shows in vitro antiparasitic activity) [Dardonville 2004]; (3aR,6aR)-2,2-dimethyldihydrofuro[3,4-d][1,3]dioxol-4-one (compound shows in vitro antiparasitic activity) [Dardonville 2004]; (3R,4R)-3,4-di(tetrahydro-2H-pyranyloxy)tetrahydro-2-furanone (compound shows in vitro antiparasitic activity) [Dardonville 2004]; (4R,5R)-5-hydroxymethyl-2,2-dimethyl-[1,3]dioxolane-4-carboxylic acid benzyloxyamide (compound shows in vitro antiparasitic activity) [Dardonville 2004]; 2-deoxy-6-phosphono-D-gluconate (compound shows in vitro antiparasitic activity) [Dardonville 2004]; 4,N-dihydroxy(2R,3R)-2,3-bis(tetrahydropyran-2-yloxy)butyramide (compound shows in vitro antiparasitic activity) [Dardonville 2004]; 4-phospho-D-erythronamide (compound shows in vitro antiparasitic activity) [Dardonville 2004]; 4-phospho-D-erythronate (compound shows in vitro antiparasitic activity) [Dardonville 2004]; 4-phospho-D-erythronohydroxamic acid (compound shows low in vitro antiparasitic activity) [Dardonville 2004]; acetic acid (1R,2R)-2-acetoxy-1-(acetylbenzyloxyaminocarbonyl)-3-(bis(benzyloxy)phosphoryloxy)propyl ester (compound shows in vitro antiparasitic activity) [Dardonville 2004]; acetic acid (1R,2R)-2-acetoxy-1-benzyloxycarbamoyl-3-(bis(benzyloxy)phosphoryloxy)propyl ester (compound shows in vitro antiparasitic activity) [Dardonville 2004]; acetic acid (2R,1R)-2-acetoxy-1-hydroxycarbamoyl-3-phosphonooxypropyl ester (compound shows in vitro antiparasitic activity) [Dardonville 2004]; IC50 values for antiparasitic activity of inhibitors, overview [Dardonville 2004]; phosphoric acid dibenzyl ester (2R,3R)-3-benzyloxycarbamoyl-2,3-dihydroxypropyl ester (compound shows in vitro antiparasitic activity) [Dardonville 2004]; phosphoric acid dibenzyl ester (4R,5R)-5-benzyloxycarbamoyl-2,2-dimethyl-[1,3]dioxolan-4-ylmethyl ester (compound shows in vitro antiparasitic activity) [Dardonville 2004]; phosphoric acid mono-[(4R,5R)-5-carbamoyl-2,2-dimethyl-[1,3]dioxolan-4-ylmethyl] ester (compound shows in vitro antiparasitic activity) [Dardonville 2004]; phosphoric acid mono-[(5R,4R)-5-hydroxycarbamoyl-2,2-dimethyl[1,3]dioxolan-4-ylmethyl] ester (compound shows low in vitro antiparasitic activity) [Dardonville 2004]
Inhibitors (-) in Trypanosoma cruzi: [(2R)-2,3-dihydroxypropylsulfanyl]acetic acid benzyl ester (compound shows in vitro antiparasitic activity) [Dardonville 2004]; [(2R)-2-acetoxy-3-(bis(benzyloxy)phosphoryloxy)-propane-1-sulfinyl]acetic acid benzyl ester (compound shows in vitro antiparasitic activity) [Dardonville 2004]; [(2R)-2-acetoxy-3-(bis(benzyloxy)phosphoryloxy)-propylsulfanyl]acetic acid (compound shows in vitro antiparasitic activity) [Dardonville 2004]; [(2R)-2-acetoxy-3-phosphonooxypropane-1-sulfinyl]acetic acid (compound shows in vitro antiparasitic activity) [Dardonville 2004]; [(4R)-2,2-dimethyl-[1,3]dioxolan-4-ylmethylsulfanyl]acetic acid benzyl ester (compound shows low in vitro antiparasitic activity) [Dardonville 2004]; [3-(bis(benzyloxy)phosphoryloxy)-(2R)-2-hydroxypropane-1-sulfinyl]acetic acid (compound shows in vitro antiparasitic activity) [Dardonville 2004]; [3-(bis(benzyloxy)phosphoryloxy)-(2R)-2-hydroxypropane-1-sulfinyl]acetic acid benzyl ester (compound shows in vitro antiparasitic activity) [Dardonville 2004]
KM in Trypanosoma cruzi: 0.0046 mM for NADP+ (pH 7.5, 30°C, purified native wild-type enzyme) [Esteve 2004]; 0.0059 mM for NADP+ (pH 7.5, 30°C, purified recombinant mutant enzyme) [Esteve 2004]; 0.022 mM for 6-phosphono-D-gluconate (pH 7.5, 30°C, purified native wild-type enzyme) [Esteve 2004]; 0.0222 mM for 6-phosphono-D-gluconate (pH 7.5, 30°C, purified recombinant mutant enzyme) [Esteve 2004]
kcat in Trypanosoma cruzi: 98 s-1 for NADP+ (pH 7.5, 30°C, purified native wild-type enzyme) [Esteve 2004]; 98 s-1 for 6-phosphono-D-gluconate (pH 7.5, 30°C, purified native wild-type enzyme) [Esteve 2004]
Specific activity in Trypanosoma cruzi: 32 µmol/min/mg (purified recombinant enzyme) [Esteve 2004]
Source tissue in Trypanosoma cruzi: epimastigote [Esteve 2004]
Variants in Trypanosoma cruzi: V244D/C257R (site-directed mutagenesis, unaltered reaction kinetics and increased stability, due introduction of 2 salt bridges by the double-mutation, compared to the wild-type enzyme) [Esteve 2004]
Subunits in Trypanosoma cruzi: dimer (2 * 51980, sequence determination, 2 * 51400, recombinant enzyme, SDS-PAGE) [Esteve 2004]; three-dimensional structure modelling, low stability due to absence of inter-subunit salt bridges as compared to the enzyme from Trypanosoma brucei, the monomeric enzyme is inactive [Esteve 2004]
Molecular weight in Trypanosoma cruzi: 51400 Da (2 * 51980, sequence determination, 2 * 51400, recombinant enzyme, SDS-PAGE) [Esteve 2004]; 51980 Da (2 * 51980, sequence determination, 2 * 51400, recombinant enzyme, SDS-PAGE) [Esteve 2004]; 93000 Da (recombinant enzyme, gel filtration) [Esteve 2004]
pH optimum in Trypanosoma cruzi: 8.4 [Esteve 2004]
Temperature optimum in Trypanosoma cruzi: 30 °C (assay at) [Esteve 2004]
pI in Trypanosoma cruzi: 6.9 (electric focusing) [Esteve 2004]
pH stability in Trypanosoma cruzi: 8.4-9.8 (purified native wild-type enzyme, loss of 30% activity within 10 min) [Esteve 2004]
Stability in Trypanosoma cruzi: a single step of freezing and thawing reduces the enzyme activity by 90% [Esteve 2004]; low stability due to absence of inter-subunit salt bridges as compared to the enzyme from Trypanosoma brucei [Esteve 2004]
Cloning in Trypanosoma cruzi: DNA and amino acid sequence determination and analysis, functional overexpression of soluble His-tagged wild-type and mutant enzymes in Escherichia coli [Esteve 2004]
Purification in Trypanosoma cruzi: native enzyme by partially 27fold ion exchange, affinity and size exclusion chromatography, His-tagged recombinant wild-type and mutant enzymes by nickel affinity chromatography [Esteve 2004]
Application in Trypanosoma cruzi: pharmacology (the enzyme is a target for inhibitor development for usage as drugs against African Trypanosomiasis) [Esteve 2004]
Natural substrates and products in Synechocystis sp.: 6-phospho-D-gluconate + NADP+ -> D-ribulose 5-phosphate + CO2 + NADPH + H+ [Ito 2018]
Substrates and products in Synechocystis sp.: 6-phospho-D-gluconate + NAD+ -> D-ribulose 5-phosphate + CO2 + NADH + H+ (the enzyme is specific for NADP+ by approximately 1100-fold compared with its specificity for NAD+) [Ito 2018]; 6-phospho-D-gluconate + NAD+ -> D-ribulose 5-phosphate + CO2 + NADH + H+ (the enzyme is specific for NADP+ by approximately 1100fold compared with its specificity for NAD+) [Ito 2018]; 6-phospho-D-gluconate + NADP+ -> D-ribulose 5-phosphate + CO2 + NADPH + H+ (the enzyme is specific for NADP+ by approximately 1100-fold compared with its specificity for NAD+) [Ito 2018]; 6-phospho-D-gluconate + NADP+ -> D-ribulose 5-phosphate + CO2 + NADPH + H+ (the enzyme is specific for NADP+ by approximately 1100fold compared with its specificity for NAD+) [Ito 2018]
Cofactors in Synechocystis sp.: NADP+ (the enzyme is specific for NADP+ by approximately 1100-fold compared with its specificity for NAD+) [Ito 2018]; NADP+ (the enzyme is specific for NADP+ by approximately 1100fold compared with its specificity for NAD+) [Ito 2018]
Inhibitors (-) in Synechocystis sp.: ATP (1 mM, 45% inhibition; 1 mM, 55% decreases in activity) [Ito 2018]; citrate (1 mM, 16% inhibition; 1 mM, 84% decreases in activity) [Ito 2018]; fructose-1,6-bisphosphate (1 mM, 30% inhibition; 1 mM, 70% decreases in activity) [Ito 2018]; NADPH (0.2 mM, activity markedly decreases, wild-type enzyme shows non-competitive inhibition, mutant enzyme S42T shows competitive inhibition; non-competitive inhibition of wild-type enzyme. Activity markedly decreases to 14% in the presence of 0.2 mM NADPH. Competitive inhibitor of NADP+ in mutant enzyme S42T) [Ito 2018]; phosphoenolpyruvate (1 mM, 36% inhibition; 1 mM, 64% decreases in activity) [Ito 2018]; ribose-5-phosphate (1 mM, 29% inhibition; 1 mM, 71% decreases in activity) [Ito 2018]
KM in Synechocystis sp.: 0.015 mM for NADP+ (pH 7.3, 32°C, mutant enzyme S42T) [Ito 2018]; 0.042 mM for 6-phospho-D-gluconate (pH 7.3, 32°C, mutant enzyme S42T) [Ito 2018]; 0.052 mM for 6-phospho-D-gluconate (pH 7.3, 32°C, wild-type enzyme) [Ito 2018]; 0.058 mM for NADP+ (pH 7.3, 32°C, wild-type enzyme) [Ito 2018]; 4.46 mM for NAD+ (pH 7.3, 32°C, wild-type enzyme) [Ito 2018]; 6.6 mM for NAD+ (pH 7.3, 32°C, mutant enzyme S42T) [Ito 2018]
kcat in Synechocystis sp.: 4.48 s-1 for NAD+ (pH 7.3, 32°C, mutant enzyme S42T) [Ito 2018]; 4.89 s-1 for NAD+ (pH 7.3, 32°C, wild-type enzyme) [Ito 2018]; 50.6 s-1 for NADP+ (pH 7.3, 32°C, mutant enzyme S42T) [Ito 2018]; 51 s-1 for 6-phospho-D-gluconate (pH 7.3, 32°C, mutant enzyme S42T) [Ito 2018]; 64.5 s-1 for 6-phospho-D-gluconate (pH 7.3, 32°C, wild-type enzyme) [Ito 2018]; 69.9 s-1 for NADP+ (pH 7.3, 32°C, wild-type enzyme) [Ito 2018]
kcat/KM in Synechocystis sp.: 0.7 mM-1 s-1 for NAD+ (pH 7.3, 32°C, mutant enzyme S42T) [Ito 2018]; 0.74 mM-1 s-1 for NAD+ (pH 7.3, 32°C, mutant enzyme S42T) [Ito 2018]; 1.1 mM-1 s-1 for NAD+ (pH 7.3, 32°C, wild-type enzyme) [Ito 2018]; 1.1 mM-1 s-1 for NADP+ (pH 7.3, 32°C, wild-type enzyme) [Ito 2018]; 1207 mM-1 s-1 for NADP+ (pH 7.3, 32°C, wild-type enzyme) [Ito 2018]; 1225 mM-1 s-1 for 6-phospho-D-gluconate (pH 7.3, 32°C, mutant enzyme S42T) [Ito 2018]; 1239 mM-1 s-1 for 6-phospho-D-gluconate (pH 7.3, 32°C, wild-type enzyme) [Ito 2018]; 3719 mM-1 s-1 for NADP+ (pH 7.3, 32°C, mutant enzyme S42T) [Ito 2018]
Function in Synechocystis sp.: evolution (phylogenetic analysis of cyanobacterial 6-phosphogluconate dehydrogenases (6PGDH) reveals that an amino acid residue at position 42 in Sy6PGDH is highly conserved for each order of cyanobacteria, but Synechocystis 6PGDH (Sy6PGDH) is phylogenetically unique. In Sy6PGDH, a single amino acid substitution at position 42 from serine to threonine enhances the affinity for NADP+ and alters the mode of inhibition by NADPH) [Ito 2018]; evolution (phylogenetic analysis of cyanobacterial 6PGDHs reveales that the amino acid residue at position 42 in Sy6PGDH is highly conserved) [Ito 2018]; physiological function (in the oxidative pentose phosphate pathway, 6-phosphogluconate dehydrogenase (6PGDH) is one of the enzymes that catalyzes reactions generating NADPH) [Ito 2018]
Variants in Synechocystis sp.: S42T (amino acid substitution at position 42 from serine to threonine enhances the affinity for NADP+ and alters the mode of inhibition by NADPH from non-competitive (wild-type enzyme) to competitive (mutant enzyme S42T)) [Ito 2018]; S42T (the amino acid substitution (S42T) enhances the affinity for NADP+ and alters the mode of inhibition by NADPH) [Ito 2018]
pH optimum in Synechocystis sp.: 7.3 [Ito 2018]
pH range in Synechocystis sp.: 7-8 (pH 7.0: about 60% of maximal activity, pH 8.0: about 55% of maximal activity) [Ito 2018]; 7-8 (pH 7.0: about 60% of maximal activity, pH 8.0: about 60% of maximal activity) [Ito 2018]
Temperature optimum in Synechocystis sp.: 32 °C [Ito 2018]
Temperature range in Synechocystis sp.: 25-45 °C (25°C: about 40% of maximal activity, 45°C: about 60% of maximal activity) [Ito 2018]
Cloning in Synechocystis sp.: glutathione S-transferase (GST)-tagged enzyme is expressed in Escherichia coli [Ito 2018]; glutathione S-transferase (GST)-tagged Sy6PGDH is expressed in Escherichia coli [Ito 2018]
Natural substrates and products in Neurospora crassa: 6-phospho-D-gluconate + NADP+ <=> D-ribulose 5-phosphate + CO2 + NADPH + H+ (enzyme specific for the oxidative pentose phosphate pathway) [Scott 1973a, Scott 1973b, Veronese 1976, Gosling 1979, Sawa 1985, Tsai 1998]; 6-phospho-D-gluconate + NADP+ <=> D-ribulose 5-phosphate + CO2 + NADPH + H+ [Veronese 1974, Scott 1975, Bridges 1975b]
Substrates and products in Neurospora crassa: 6-phospho-D-gluconate + NADP+ <=> D-ribulose 5-phosphate + CO2 + NADPH + H+ [Scott 1973a, Scott 1973b, Veronese 1976, Gosling 1979, Sawa 1985, Tsai 1998]; neither gluconic acid nor glucose-6-phosphate can replace 6-phosphogluconate as substrate [Scott 1975]
Cofactors in Neurospora crassa: 3-acetylpyridine-NADP+ [Scott 1973a]; deamino-NADP+ [Scott 1973a]; NADP+ [Veronese 1974, Veronese 1976, Gosling 1979, Sawa 1985, Tsai 1998]; NADP+ (NAD+ is completely ineffective as hydrogen acceptor) [Scott 1975]
Inhibitors (-) in Neurospora crassa: D-fructose 1,6-diphosphate [Scott 1973a, Bridges 1975b, Veronese 1976, Sawa 1985]; iodoacetamide [Scott 1973a, Scott 1975]; NADPH [Scott 1973a, Scott 1975, Veronese 1976, Sawa 1985, Tsai 1998]; pyridoxal 5'-phosphate (photooxidation) [Scott 1973a]; Rose bengal (photooxidation) [Scott 1973a, Veronese 1976]; phosphate [Scott 1975]; Rose bengal [Sawa 1985]
KM in Neurospora crassa: 0.01 mM for 6-phosphogluconate [Scott 1973a, Scott 1973b, Scott 1975, Bridges 1975b]; 0.025 mM for NADP+ (source of enzyme: peak I) [Scott 1973a]; 0.03 mM for NADP+ (source of enzyme: whole cells) [Scott 1973a]; 0.033 mM for NADP+ (source of enzyme: peak II) [Scott 1973a]; 0.01 mM for NADP+ (wild-type, mutant col 10, heterocaryon col-10-wild-type) [Scott 1973b]; 0.015 mM for NADP+ (heterocaryon col 3-wild-type) [Scott 1973b]; 0.018 mM for NADP+ (heterocaryon col-3-col-10) [Scott 1973b]; 0.03 mM for NADP+ (mutant col-3) [Scott 1973b]; 0.04-0.05 mM for 6-phosphogluconate (heterocaryon col-3-wild-type) [Scott 1973b]; 0.05 mM for 6-phosphogluconate (heterocaryon col-10-wild-type) [Scott 1973b]; 0.06 mM for 6-phosphogluconate (col-3-col-10) [Scott 1973b]; 0.09 mM for 6-phosphogluconate (mutant col 3) [Scott 1973b]; 0.11 mM for 6-phosphogluconate (mutant col 10) [Scott 1973b]; 0.03 mM for NADP+ [Scott 1975, Bridges 1975b]; 0.015 mM for NADP+ [Bridges 1975b]
Specific activity in Neurospora crassa: 30.8 µmol/min/mg [Scott 1973a, Scott 1975]; 30 µmol/min/mg [Scott 1973b]
Source tissue in Neurospora crassa: mycelium [Scott 1975]
Subunits in Neurospora crassa: dimer (2 * 57000, SDS-PAGE) [Scott 1973a, Scott 1975, Bridges 1975b]; dimer (heteromultimeric molecule composed of 2 nonidentical subunits) [Scott 1973b]; dimer [Veronese 1974, Veronese 1976, Sawa 1985]
Molecular weight in Neurospora crassa: 57000 Da (2 * 57000, SDS-PAGE) [Scott 1973a, Scott 1975, Bridges 1975b]; 110000-120000 Da (gel filtration) [Scott 1973a, Scott 1975]; 110000-120000 Da [Bridges 1975b, Veronese 1976]; 110000 Da [Sawa 1985]
pH optimum in Neurospora crassa: 7.8-9 [Scott 1973a, Scott 1975]
Thermal stability in Neurospora crassa: 50 °C (stable for at least 120 min) [Scott 1973a]; 50 °C (6-phosphogluconate increases heat stability) [Scott 1973b]; 50 °C [Sawa 1985]
Storage in Neurospora crassa: 5°C, purified enzyme is stable up to 3 months if care is taken to exclude molecular oxygen from the enzyme solution [Scott 1975]
Purification in Neurospora crassa: wild-type, mutant col-3, mutant col-10 [Scott 1973b]
Natural substrates and products in Escherichia coli: 6-phospho-D-gluconate + NADP+ <=> D-ribulose 5-phosphate + CO2 + NADPH + H+ [Fontana 1975, Veronese 1975, Betts 1975, Orozco de Silva 1979, Chooback 1998]; 6-phospho-D-gluconate + NADP+ <=> D-ribulose 5-phosphate + CO2 + NADPH + H+ (enzyme specific for the oxidative pentose phosphate pathway) [Veronese 1976, Veronese 1982, Sawa 1985, Moritz 2000]; 6-phospho-D-gluconate + NADP+; comment, then products: RW226/pLC33-5 D-ribulose 5-phosphate + CO2 + NADPH + H+ [Orozco de Silva 1979]; 6-phospho-D-gluconate + NADP+ -> D-ribulose 5-phosphate + CO2 + NADPH + H+ [Sandoval 2015]
Substrates and products in Escherichia coli: 6-phospho-D-gluconate + NADP+ <=> D-ribulose 5-phosphate + CO2 + NADPH + H+ [Veronese 1976, Orozco de Silva 1979, Veronese 1982, Sawa 1985, Moritz 2000]; 6-phospho-D-gluconate + NADP+ <=> RW226/pLC33-5 D-ribulose 5-phosphate + CO2 + NADPH + H+ [Orozco de Silva 1979]; 6-phospho-D-gluconate + NADP+ -> D-ribulose 5-phosphate + CO2 + NADPH + H+ [Chen 2010]
Cofactors in Escherichia coli: NADP+ [Veronese 1976, Sawa 1985, Chen 2010]; NADP+ (dependent on) [Sandoval 2015]
Activators (+) in Escherichia coli: menadione (the enzyme shows more than 4fold increased activity at 2.5 mM menadione) [Sandoval 2015]; tellurite (the enzyme shows more than 4fold increased activity at 0.005 mg/ml tellurite) [Sandoval 2015]
Inhibitors (-) in Escherichia coli: 5,5'-dithiobis(2-nitrobenzoic acid) [Veronese 1976, Veronese 1982, Sawa 1985]; D-fructose 1,6-diphosphate [Veronese 1976, Orozco de Silva 1979, Sawa 1985, Moritz 2000]; NADPH [Veronese 1976, Sawa 1985, Moritz 2000]; p-chloromercuribenzoate [Veronese 1976, Sawa 1985]; Rose bengal (photooxidation) [Veronese 1976]; ATP [Orozco de Silva 1979, Sawa 1985, Moritz 2000]; Rose bengal [Sawa 1985]
KM in Escherichia coli: 0.049 mM for NADP+ (in 50 mM Tris-HCl buffer (pH 8.0), 20 mM MgCl2, at 25°C) [Chen 2010]; 0.093 mM for 6-phospho-D-gluconate (in 50 mM Tris-HCl buffer (pH 8.0), 20 mM MgCl2, at 25°C) [Chen 2010]
Specific activity in Escherichia coli: 32 µmol/min/mg [Veronese 1976]
Function in Escherichia coli: physiological function (the enzyme is involved in tellurite detoxification and resistance in Escherichia coli) [Sandoval 2015]
Subunits in Escherichia coli: dimer [Betts 1975, Veronese 1976, Sawa 1985, Chooback 1998]; homodimer (x-ray crystallography) [Chen 2010]; x * 50000, His6-tagged enzyme, SDS-PAGE [Sandoval 2015]
Molecular weight in Escherichia coli: 100000 Da (gel filtration) [Veronese 1976]; 100000 Da [Veronese 1982, Sawa 1985]; 50000 Da [Sandoval 2015]
Temperature optimum in Escherichia coli: 55-60 °C [Veronese 1976]
Temperature range in Escherichia coli: 50-60 °C [Veronese 1982]
Thermal stability in Escherichia coli: 50 °C [Fontana 1975, Sawa 1985]; 45 °C (stable below) [Veronese 1976]
Stability in Escherichia coli: denaturation by urea [Veronese 1976]
Storage in Escherichia coli: 20°C, in phosphate buffer pH 6.8 in presence of the reducing agent beta-mercaptoethanol enzyme remains fully active for 24 h [Veronese 1976]
Crystal structure in Escherichia coli: complexed with substrate, substrate/NADPH and glucose, sitting drop vapour diffusion method, using 0.1 M sodium citrate dihydrate buffer (pH5.4), 0.5 M ammonium acetate, 6-7% (w/v) PEG 3350, and 17-18% (w/v) PEG 4000 as a reservoir, at 18°C [Chen 2010]
Cloning in Escherichia coli: the Y378C mutant is expressed in Escherichia coli BL21 (DE3) cells [Chen 2010]
Purification in Escherichia coli: Ni2+-NTA column chromatography [Chen 2010]
Organism in Escherichia coli: RW226/pLC33-5 [Orozco de Silva 1979]

Enzyme: EC 1.1.1.44: phosphogluconate dehydrogenase (NADP+-dependent, decarboxylating).
Protein in Thermotoga maritima: studied in [Wang 2009a]; TM_0438 (Q9WYR9) [Chen 2016a, Chen 2016b, Wang 2009b]
Names used in Thermotoga maritima: 6-phosphogluconate dehydrogenase [Wang 2009a, Chen 2016a]; 6PGDH [Wang 2009a, Chen 2016a, Wang 2009b]; TM0438 [Wang 2009b]
Protein in Trypanosoma cruzi: studied in [Dardonville 2004]; 6PGDH (Q6WAT5) (CL Brener clone) [Esteve 2004]
Names used in Trypanosoma cruzi: 6-phosphogluconate dehydrogenase [Dardonville 2004]; 6PGDH [Dardonville 2004, Esteve 2004]; 6-phosphonogluconate dehydrogenase [Esteve 2004]
Protein in Synechocystis sp.: gnd (P52208) [Ito 2018]
Names used in Synechocystis sp.: 6-phosphogluconate dehydrogenase [Ito 2018]; 6PGDH [Ito 2018]
Protein in Neurospora crassa: studied in [Scott 1973a, Scott 1973b, Veronese 1974, Scott 1975, Bridges 1975b, Veronese 1976, Gosling 1979, Sawa 1985, Tsai 1998]
Protein in Escherichia coli: studied in [Fontana 1975, Veronese 1975, Betts 1975, Veronese 1982, Sawa 1985, Moritz 2000, Sandoval 2015]; MRE 600 [Veronese 1976]; RW226/pLC33-5 [Orozco de Silva 1979]; JM109, M15 [Chooback 1998]; gnd (P00350) [Chen 2010]
Names used in Escherichia coli: 6-phosphogluconate dehydrogenase [Chen 2010, Sandoval 2015]; 6PGDH [Chen 2010]; gnd [Sandoval 2015]

References:
[Scott 1973a] Scott, W.A.; Abramsky, T. Neurospora 6-phosphogluconate dehydrogenase. I. Purification and characterization of the wild type enzyme (1973), J. Biol. Chem., 248, 3535-3544.
[Scott 1973b] Scott, W.A.; Abramsky, T. Neurospora 6-phosphogluconate dehydrogenase. II. Properties and two purified mutant enzymes (1973), J. Biol. Chem., 248, 3542-3545.
[Veronese 1974] Veronese, F.M.; Boccu, E.; Fontana, A.; Benassi, C.A.; Scoffone, E. Isolation and some properties of 6-phosphogluconate dehydrogenase from Bacillus stearothermophilus (1974), Biochim. Biophys. Acta, 334, 31-44.
[Scott 1975] Scott, W.A.; Abramsky, T. 6-Phosphogluconate dehydrogenase from Neurospora crassa (1975), Methods Enzymol., 41, 227-231.
[Bridges 1975b] Bridges, R.B.; Palumbo, M.P.; Wittenberger, C.L. Purification and properties of an NADP-specific 6-phosphogluconate dehydrogenase from Streptococcus faecalis (1975), J. Biol. Chem., 250, 6093-6100.
[Fontana 1975] Fontana, A.; Grandi, C.; Boccu, E.; Veronese, F.M. Comparative thermostability of thermophilic and mesophilic 6-phosphogluconate dehydrogenase (1975), Hoppe-Seyler's Z. Physiol. Chem., 356, 1191-1193.
[Veronese 1975] Veronese, F.M.; Boccu, E.; Fontana, A. Denaturation of thermophilic and mesophilic 6-phosphogluconate dehydrogenase by 8 M urea (1975), Int. J. Pept. Protein Res., 7, 341-343.
[Betts 1975] Betts, S.A.; Mayer, R.J. Purification and properties of 6-phosphogluconate dehydrogenase from rabbit mammary gland (1975), Biochem. J., 151, 263-270.
[Veronese 1976] Veronese, F.M.; Boccu, E.; Fontana, A. Isolation and properties of 6-phosphogluconate dehydrogenase from Escherichia coli. Some Comparisons with the thermophilic enzyme from Bacillus stearothermophilus (1976), Biochemistry, 15, 4026-4033.
[Gosling 1979] Gosling, P.G.; Ross, J.D. Characterization of glucose-6-phosphate dehydrogenase and 6-phosphogluconic acid dehydrogenase from hazel cotyledons (1979), Phytochemistry, 18, 1441-1445.
[Orozco de Silva 1979] Orozco de Silva, A.; Fraenkel, D.G. The 6-phosphogluconate dehydrogenase reaction in Escherichia coli (1979), J. Biol. Chem., 254, 10237-10242.
[Veronese 1982] Veronese, F.M.; Boccu, E.; Fontana, A. 6-Phosphogluconate dehydrogenase from Bacillus stearothermophilus (1982), Methods Enzymol., 89, 282-291.
[Sawa 1985] Sawa, Y.; Suzuki, K.; Ochiai, H. Purification and characterization of 6-phosphogluconate dehydrogenase from Phormidium sp. (1985), Agric. Biol. Chem., 49, 2543-2549.
[Tsai 1998] Tsai, C.S.; Chen, Q. Purification and kinetic characterization of 6-phosphogluconate dehydrogenase from Schizosaccharomyces pombe (1998), Biochem. Cell Biol., 76, 637-644.
[Chooback 1998] Chooback, L.; Price, N.E.; Karsten, W.E.; Nelson, J.; Sundstrom, P.; Cook, P.F. Cloning, expression, purification, and characterization of the 6-phosphogluconate dehydrogenase from sheep liver (1998), Protein Expr. Purif., 13, 251-258.
[Moritz 2000] Moritz, B.; Striegel, K.; de Graaf, A.A.; Sahm, H. Kinetic properties of the glucose-6-phosphate and 6-phosphogluconate dehydrogenases from Corynebacterium glutamicum and their application for predicting pentose phosphate pathway flux in vivo (2000), Eur. J. Biochem., 267, 3442-3452.
[Dardonville 2004] Dardonville, C.; Rinaldi, E.; Barrett, M.P.; Brun, R.; Gilbert, I.H.; Hanau, S. Selective inhibition of Trypanosoma brucei 6-phosphogluconate dehydrogenase by high-energy intermediate and transition-state analogues (2004), J. Med. Chem., 47, 3427-3437.
[Esteve 2004] Esteve, M.I.; Cazzulo, J.J. The 6-phosphogluconate dehydrogenase from Trypanosoma cruzi: the absence of two inter-subunit salt bridges as a reason for enzyme instability (2004), Mol. Biochem. Parasitol., 133, 197-207.
[Chen 2010] Chen, Y.Y.; Ko, T.P.; Chen, W.H.; Lo, L.P.; Lin, C.H.; Wang, A.H. Conformational changes associated with cofactor/substrate binding of 6-phosphogluconate dehydrogenase from Escherichia coli and Klebsiella pneumoniae: Implications for enzyme mechanism (2010), J. Struct. Biol., 169, 25-35.
[Wang 2009a] Wang, Y.; Zhang, Y.H. Overexpression and simple purification of the Thermotoga maritima 6-phosphogluconate dehydrogenase in Escherichia coli and its application for NADPH regeneration (2009), Microb. Cell Fact., 8, 30.
[Sandoval 2015] Sandoval, J.M.; Arenas, F.A.; Garcia, J.A.; Diaz-Vasquez, W.A.; Valdivia-Gonzalez, M.; Sabotier, M.; Vasquez, C.C. Escherichia coli 6-phosphogluconate dehydrogenase aids in tellurite resistance by reducing the toxicant in a NADPH-dependent manner (2015), Microbiol. Res., 177, 22-27.
[Chen 2016a] Chen, H.; Zhu, Z.; Huang, R.; Zhang, Y.P. Coenzyme engineering of a hyperthermophilic 6-phosphogluconate dehydrogenase from NADP+ to NAD+ with its application to biobatteries (2016), Sci. Rep., 6, 36311.
[Chen 2016b] Chen, H.; Zhu, Z.; Huang, R.; Zhang, Y.P. Coenzyme engineering of a hyperthermophilic 6-phosphogluconate dehydrogenase from NADP(+) to NAD(+) with its application to biobatteries (2016), Sci. Rep., 6, 36311 .
[Wang 2009b] Wang, Y.; Percival, Y. Overexpression and simple purification of the Thermotoga maritima 6-phosphogluconate dehydrogenase in Escherichia coli and its application for NADPH regeneration (2009), Microb. Cell Fact., 8, 30 .
[Ito 2018] Ito, S.; Osanai, T. Single amino acid change in 6-phosphogluconate dehydrogenase from Synechocystis conveys higher affinity for NADP+ and altered mode of inhibition by NADPH (2018), Plant Cell Physiol., 59, 2452-2461 .